Roquefortine F + [Reduced NADPH---hemoprotein reductase] + Oxygen <=> Neoxaline + [Oxidized NADPH---hemoprotein reductase] + H2O
KEGG reaction R12448

## Equation
Roquefortine F + [Reduced NADPH---hemoprotein reductase] + Oxygen <=> Neoxaline + [Oxidized NADPH---hemoprotein reductase] + H2O

## Compounds
  H2O (C00001, H2O)
  Oxygen (C00007, O2)
  [Reduced NADPH---hemoprotein reductase] (C03024)
  [Oxidized NADPH---hemoprotein reductase] (C03161)
  Roquefortine F (C22171, C23H25N5O3)
  Neoxaline (C22172, C23H25N5O4)

## Substrate-product pairs
  Roquefortine F / Neoxaline (RC03546)

## Pathways
  Staurosporine biosynthesis (map00404)
  Biosynthesis of secondary metabolites (map01110)

## Enzymes
  (EC 1.14.14.-)

## Orthologs
  mycotoxins biosynthesis cytochrome P450 monooxygenase RoqO (ROQO, K23892)

## Comment
  cytochrome P450 monooxygenase
